One subsystem of OptFlux repository model iCyn731, a genome-scale metabolic model of an organism that the file does not name: 2 reactions and 1 gene.
The model file names no subsystems; reactions are grouped by the subsystem or pathway that their identifiers have in BiGG, VMH, KEGG or MetaCyc, so a group may be only a fragment of its pathway.

reaction | equation | compartment | EC | gene rule | PMID
squalene mutase (cyclizing) | Supraene => Diploptene | cytosol | 5.4.99.17 | Cyan7425_3575 | -
squalene mutase (cyclizing) | H2O + Supraene => 22-Hopanol | cytosol | 5.4.99.17 | Cyan7425_3575 | -

Subsystem: Sesquiterpenoid and triterpenoid biosynthesis